Relations of Homo sapiens ERCC3 in Comparative Toxicogenomics Database, through Pathway Commons

ERCC3 is affected by 1,1,1-Trichloro-2-(o-chlorophenyl)-2-(p-chlorophenyl)ethane [PMID 19371625]; 2-methylcholine [PMID 21179406]; Arsenic [PMID 12569548]; Copper [PMID 31162603]; Lactic Acid [PMID 30851411]; Resveratrol [PMID 19371625, 23557933]; Vitamin E [PMID 19244175]; all-trans-retinoic acid [PMID 33167477]; benzene [PMID 16188086]; benzo[a]pyrene [PMID 22228805, 28461126]; bisphenol A [PMID 19371625, 25181051]; chelator [PMID 31162603]; dihydroxyacetone [PMID 32506039]; disodium selenite [PMID 18175754]; doxorubicin [PMID 29803840]; genistein [PMID 19371625]; lead(0) [PMID 28903495]; paracetamol [PMID 22230336]; pentachlorophenol [PMID 18486366]; quartz [PMID 27917503]; zearalenone [PMID 19371625].